# NWD1 (NACHT and WD repeat domain containing 1)

Organism: Homo sapiens
Source: CollecTRI2
Regulator class: other regulator or complex
Content: signed links from curated resources and from text mining of abstracts (ExTRI2); counts in brackets are statements of an increase or a decrease

Activated targets (2):
- SPDEF (SAM pointed domain containing ETS transcription factor): GOA; PMID 24681825
- KLK3 (kallikrein related peptidase 3): GOA; PMID 24681825
